Pathway figure: Differences of inhibitory effects between homodimeric and heterodimeric IL-35
Paper: IL-35: A Novel Immunomodulator in Hepatitis B Virus-Related Liver Diseases. Xuefen Li, et al. Front Cell Dev Biol. 2021;9:614847. PMC7990793, F2
Automatic matches of the figure's words to Homo sapiens gene names (unchecked): EBI3, JAK1, TYK2, STAT4, IL12RB2

Caption: Differences of inhibitory effects between homodimeric and heterodimeric IL-35. IL-35 signal inhibited the differentiation of effector T-cells (Teffs) by activating the intracellular JAK-STAT signaling pathway. Although both homodimeric (EBI3/EBI3 and p35/p35) and heterodimeric (EBI3/p35) IL-35 were capable of producing iTr35, the later showed a maximal suppressive activity by producing iTr35 and blocked the proliferation and function of Teffs. CTL, Cytotoxic T lymphocyte; iTr35, IL-35-producing Treg cells; JAK, Janus kinase; STAT, Signal transducer and activator of transcription.
